Fgr-Pyk2-p190RhoGap complex
Organism: Mus musculus
Source: CORUM 5.0

Subunits:
- Arhgap35
- Fgr
- Ptk2b